Lisdexamfetamine Dimesylate
Rattus norvegicus, Comparative Toxicogenomics Database, MeSH D000069478

Effects on cell and tissue processes:
- [Lisdexamfetamine Dimesylate co-treated with Olanzapine] results in increased positive regulation of dopamine secretion, in Prefrontal Cortex (PMID 26384654)
- [Lisdexamfetamine Dimesylate co-treated with Olanzapine] results in increased positive regulation of dopamine secretion, in Nucleus Accumbens (PMID 26384654)
- Lisdexamfetamine Dimesylate affects regulation of eating behavior (PMID 26589243)
- Prazosin inhibits the reaction [Lisdexamfetamine Dimesylate affects regulation of eating behavior] (PMID 26589243)
- SCH 23390 inhibits the reaction [Lisdexamfetamine Dimesylate affects regulation of eating behavior] (PMID 26589243)
